Organism: Pseudomonas aeruginosa PAO1
Location: Outer Membrane
General function: transport, cell surface receptor signaling pathway
Specific function: transporter activity, receptor activity, signaling receptor activity

## Gene Ontology
Component: membrane; outer membrane
Function: transporter activity; receptor activity; signaling receptor activity
Process: transport; cell surface receptor signaling pathway

Protein: hypothetical protein (PA2089)